# AcnR regulon

Organism: Corynebacterium efficiens YS-314
Source: RegPrecise 3
Regulator type: Transcription factor
Regulation mode: repressor
Size: 1 genes in 1 operons
Method: comparative genomics reconstruction; positions are relative to the first gene's start codon

Regulated operons:
- acnA. Site: CAGAACGATCGTACTG at -135 (score 6). Genes: acnA (CE1661): Aconitate hydratase (EC 4.2.1.3).

Biological process: Tricarboxylic acid cycle
Effector: Citrate
Regulator family: TetR
Regulator locus tag: CE1663
Regulog: AcnR - Corynebacteriaceae
